unm_tz224 (ZFIN:ZDB-GENE-070117-475)
Organism: Danio rerio
Type: Gene Ontology causal activity model

Annotated activities:
- ZDB-GENE-070117-475 acts causally upstream of or within developmental pigmentation [PMID 9007256]